arrb2a (ZFIN:ZDB-GENE-030131-29)
Organism: Danio rerio
Type: Gene Ontology causal activity model

Annotated activities:
- arrb2a acts causally upstream of or within regulation of receptor recycling [PMID 22791893]
- arrb2a acts causally upstream of or within regulation of chemokine activity [PMID 22791893]